MNXR168778: androst-4-en-3,17-dione 9alpha hydroxylase

Reaction: 9alpha-hydroxy-androst-4-ene-3,17-dione + NAD(+) + H2O = NADH + H(+) + androst-4-ene-3,17-dione + O2
Mass and charge balanced.
Compounds:
- 9alpha-hydroxy-androst-4-ene-3,17-dione (MNXM10481; chebi:85549), C19H26O3, charge 0, SMILES C[C@]12CCC(=O)C=C1CC[C@H]1[C@@H]3CCC(=O)[C@@]3(C)CC[C@@]12O
- NAD(+) (MNXM8; chebi:57540), C21H26N7O14P2, charge -1, SMILES NC(=O)C1=CC=C[N+]([C@@H]2O[C@H](COP(=O)([O-])OP(=O)([O-])OC[C@H]3O[C@@H](N4C=NC5=C4N=CN=C5N)[C@H](O)[C@@H]3O)[C@@H](O)[C@H]2O)=C1
- H2O (WATER; mnx:WATER), H2O, charge 0, SMILES [H]O[H]
- NADH (MNXM10; chebi:57945), C21H27N7O14P2, charge -2, SMILES NC(=O)C1=CN([C@@H]2O[C@H](COP(=O)([O-])OP(=O)([O-])OC[C@H]3O[C@@H](N4C=NC5=C4N=CN=C5N)[C@H](O)[C@@H]3O)[C@@H](O)[C@H]2O)C=CC1
- H(+) (MNXM1; mnx:PROTON), H, charge 1, SMILES [H+]
- androst-4-ene-3,17-dione (MNXM730402; chebi:16422), C19H26O2, charge 0, SMILES C[C@]12CCC(=O)C=C1CC[C@@H]1[C@@H]2CC[C@]2(C)C(=O)CC[C@@H]12
- O2 (MNXM735438; chebi:15379), O2, charge 0, SMILES O=O
EC numbers: 1.14.13.-

The same reaction in each source database:
- Rhea 45968: androst-4-ene-3,17-dione + NADH + O2 + H(+) = 9alpha-hydroxy-androst-4-ene-3,17-dione + NAD(+) + H2O
- ModelSEED rxn23140 (androst-4-en-3,17-dione 9alpha hydroxylase; RXN-12737.c): NADH + O2 + H+ + Androstenedione = H2O + NAD + 9alpha-hydroxy-4-androstene-3,17-dione
